ARF1 (ADP-ribosylation factor 1)
Signalling relations curated in SPIKE. Organism: Homo sapiens.

Member of: ARF (family)
Interacts with: CYTH2 (IP) [PMID 16189514]; PICK1 (IP) [PMID 16713569]; MYC (IP) [PMID 17289033]; PLEKHA8 (IP) [PMID 16189514]; GGA1 (Y2H) [PMID 10747089, 17145710]; ARFGAP1 (IP) [PMID 16189514]; KLHL8 (IP) [PMID 16713569]; ARFIP2 (IP) [PMID 16189514]; COPE (IP) [PMID 16189514]; KDELR1 (IP) [PMID 16189514]; WBP11 (IP) [PMID 16169070, 16713569]; COPB1 (IP) [PMID 16713569]; NOA1 (Y2H) [PMID 16169070, 17145710]; ASAP1 [PMID 16223492]; RBM10 (IP) [PMID 16713569]; GGA3 (Y2H) [PMID 10747089]; GGA2 (Y2H) [PMID 10747089]; PIP5K1A (IP) [PMID 16189514]; EEF1G (IP) [PMID 16169070]; AP3D1 (IP) [PMID 16189514]; AP1G1 (IP) [PMID 16189514]